nup98 (ZFIN:ZDB-GENE-040426-1180)
GO-CAM causal activity model. Organism: Danio rerio.

Annotated activities:
- nup98 acts causally upstream of or within enteric nervous system development [mutant phenotype: PMID 28274275]